Reaction: S-aminomethyldihydrolipoylprotein:(6S)-tetrahydrofolate aminomethyltransferase (ammonia-forming)
KEGG reaction R02300

Equation:
Folinic acid <=> 5,10-Methenyltetrahydrofolate + H2O

Compounds:
* H2O (C00001, H2O)
* 5,10-Methenyltetrahydrofolate (C00445, C20H22N7O6)
* Folinic acid (C03479, C20H23N7O7)

Substrate-product pairs:
* 5,10-Methenyltetrahydrofolate / Folinic acid (RC00183)

Pathways:
* One carbon pool by folate (map00670)

Enzymes:
* aminomethyltransferase (EC 2.1.2.10)

Orthologs:
* glycine cleavage system T protein (aminomethyltransferase) (gcvT, AMT, K00605): human AMT; budding yeast GCV1; Arabidopsis AT1G11860; E. coli gcvT
